Curated chemical-gene interactions, Comparative Toxicogenomics Database
Organism: Homo sapiens

The compound analog results in increased activity of protein:
- PPARG (PMID 29288688)

Effects on cell and tissue processes:
- [bisphenol A affects fatty acid derivative metabolic process] which results in increased abundance of the compound, in Plasma (PMID 29627605)
- AM 251 inhibits the reaction [the compound analog inhibits the reaction [manganese chloride results in increased positive regulation of cell death]], in Neuroglia, Cell Line, Tumor (PMID 29288688)
- the compound analog inhibits the reaction [manganese chloride results in increased positive regulation of cell death], in Neuroglia, Cell Line, Tumor (PMID 29288688)
- the compound analog inhibits the reaction [manganese chloride results in decreased positive regulation of mitochondrial membrane potential], in Neuroglia, Cell Line, Tumor (PMID 29288688)

Compound: linoleamide (MeSH C420162)
